Macrophages and neutrophils utilize their mitochondria differently in response to damage signals
How interactions between oxidized DNA and the NLRP3 inflammasome fuel inflammatory disease. Angela Lackner, et al. Trends Biochem Sci. 2025 Oct;50(10). PMC12564193, F5

(A) The mitochondria and mitochondrial respiration are the main source of reactive oxygen species (ROS) in macrophages, driving various inflammatory signals. (B) Neutrophils utilize the pentose phosphate pathway (PPP), which runs parallel to the glycolysis pathway, as the main source of cellular ROS production instead of their mitochondria. In response to stress, neutrophils trigger the formation of neutrophil extracellular traps (NETs), utilizing the DNA from DNA decondensation and nuclear envelope degradation, a hallmark of neutrophil stress, which results in NETosis. Abbreviations: LPS, lipopolysaccharide; MAVS, mitochondrial antiviral signaling protein; mtDNA, mitochondrial DNA; ox-mtDNA, oxidized mtDNA. Figure created with BioRender

Automatic matches of the figure's words to Homo sapiens gene names (unchecked): MAVS, NLRP3, TLR4, GSDMD, MCU, TLR9
